Nicotinamide Riboside for the Prevention and Treatment of Doxorubicin Cardiomyopathy. Opportunities and Prospects
Nicotinamide Riboside for the Prevention and Treatment of Doxorubicin Cardiomyopathy. Opportunities and Prospects. Ekaterina Podyacheva, et al. Nutrients. 2021 Oct;13(10):3435. PMC8538727, F2

NAD+biosynthetic pathways. De novo biosynthesis begins with the conversion of tryptophan (Trp) to N-L-formylkynurenine either by indolamine-2,3-dioxygenase (IDO) or tryptophan-2,3-dioxygenase (TDO). After four reaction steps, N-L-formylkynurenine can subsequently be converted to the unstable 2-amino-3-carboxymuconate-6-semialdehyde acid, which can undergo nonenzymatic cyclization to quinolinic acid. The last step of de novo biosynthesis consists of the quinolinate-catalyzed phosphoribosyltransferase (QPRT) formation of NA mononucleotide (NaMN) using PRPP (5-phosphoribosyl 1-pyrophosphate). The Preiss-Handler pathway is initiated by NA phosphoribosyltransferase (NAPRT) to form NaMN. Further, NAMN is converted into adenine dinucleotide NA (NAAD) by the enzymes NMN adenylyltransferase (NMNAT1-3) together with ATP. Finally, NAAD is converted to NAD+ via an amidation reaction catalyzed by the enzyme NAD+ synthase (NADSYN). The Core Recycling and Salvage Pathways are the shortest ways to synthesize NAD+ from NAM and NR (2 steps). NAM is converted by the rate-limiting nicotinamide phosphoribosyltransferase (NAMPT) to form NMN using PRPP as a cosubstrate. NMN is also a product of NR phosphorylation by NR kinases (NRK1-2). The subsequent conversion of NMN to NAD+ is catalyzed by the NMNAT1-3 enzymes. Further, the synthesized NAD+ is used in the work of such enzymes as sirtuins, PARPs, CD38/157. NR, nicotinamide riboside; NAM, nicotinamide; NMN, NAM mononucleotide; AFMID, kynurenine formamidase; KMO, kynurenine 3-monooxygenase; KYNU, tryptophan 2,3-dioxygenase; 3HAO, 3-hydroxyanthranilic acid oxygenase.

Automatic matches of the figure's words to Homo sapiens gene names (unchecked): AFMID, KMO, KYNU, NAPRT, QPRT, NMNAT1, NMNAT3, NMNAT2, NAMPT, CD38
Automatic matches of the figure's words to Mus musculus gene names (unchecked): Afmid, Kmo, Kynu, Naprt, Qprt, Nmnat1, Nmnat3, Nmnat2, Nampt, nr, Cd38
